Organism: Homo sapiens
Type: enzyme
EC: 3.4.19.12
Location: Nucleus (Probable)
General function: Involved in ubiquitin thiolesterase activity
Specific function: Histone deubiquitinating component of the transcription regulatory histone acetylation (HAT) complex SAGA. Catalyzes the deubiquitination of both histones H2A and H2B, thereby acting as a coactivator. Recruited to specific gene promoters by activators such as MYC, where it is required for transcription. Required for nuclear receptor-mediated transactivation and cell cycle progression
Domains: UCH (PF00443), zf-UBP (PF02148)

Associated metabolites:
Water

Gene Ontology:
Function: cation binding; ubiquitin thiolesterase activity; thiolester hydrolase activity; zinc ion binding; transition metal ion binding; hydrolase activity; catalytic activity; binding; hydrolase activity, acting on ester bonds; metal ion binding; ion binding
Process: metabolic process; catabolic process; macromolecule catabolic process; cellular macromolecule catabolic process; modification-dependent macromolecule catabolic process; modification-dependent protein catabolic process; ubiquitin-dependent protein catabolic process

References:
PMID 15489334, PMID 19608861, PMID 17974005, PMID 10470851, PMID 18206972, PMID 16378762, PMID 18206973, PMID 18469533

Protein: Ubiquitin carboxyl-terminal hydrolase 22 (gene USP22, UniProt Q9UPT9, HMDBP10115, locus 17p11.2); also called Deubiquitinating enzyme 22, Ubiquitin thiolesterase 22, Ubiquitin-specific-processing protease 22